Melatonin in mitochondria of WT mice during cardiac aging
Melatonin/Nrf2/NLRP3 Connection in Mouse Heart Mitochondria during Aging. Marisol Fernández-Ortiz, et al. Antioxidants (Basel). 2020 Dec;9(12):1187. PMC7760557, Figure 9

Proposed mechanism of melatonin in mitochondria of WT mice during cardiac aging. (A) Mitochondrial dynamics: aging led to a decline in fusion (Mfn2 and Opa1) and fission proteins (Opa1). Melatonin treatment counteracted this decrease. (B) Autophagy (mitophagy): autophagic capacity dropped in aged myocardium. Melatonin therapy had minimal impact on this pathway. (C) Intrinsic and (D) extrinsic apoptosis: WT mice have intrinsic and extrinsic pathways mediated by p53 and caspase 9. Those apoptotic markers, as well as Bax/Bcl2 ratio, increased with aging and are related with NLRP3 activation. This inflammasome seemed to have a regulatory effect on the intrinsic apoptotic pathway, which depends on mitochondria cytochrome c release. Melatonin supplementation had an anti-apoptotic effect in both intrinsic and extrinsic apoptosis. (E) Nrf2-dependent antioxidant response: Nrf2 and pNrf2 (Ser40) were reduced with aging. This loss was linked to the decrease of the cytoprotective enzyme transcriptionally regulated by Nrf2: Hmox1, Nqo1 and γGclc. Melatonin recovered this antioxidant pathway. No changes in Keap1 were reported. Red-purple arrow: impact of aging. Green-blue arrow: effect of melatonin treatment.

Automatic matches of the figure's words to Homo sapiens gene names (unchecked): MICE, NLRP3, MFN2, AMT, HMOX1, KEAP1, FADD, INA
